Organism: Enterobacteriales
Source: RegPrecise 3
Regulator type: RNA regulatory element
Genomes: Salmonella typhimurium LT2 (1 genes); Klebsiella pneumoniae subsp. pneumoniae MGH 78578 (1 genes); Citrobacter koseri ATCC BAA-895 (1 genes); Enterobacter sp. 638 (1 genes); Escherichia coli str. K-12 substr. MG1655 (1 genes)

Regulated gene orthologs, most conserved first:
- mgtA (Magnesium transporting ATPase, P-type 1 (EC 3.6.3.2)): 5 of 5 genomes (STM4456, KPN_04654, CKO_03567, Ent638_0441, b4242)

Regulog: Mg_sensor - Enterobacteriales
Biological process: Magnesium homeostasis
Effector: Magnesium ion, (Mg2+)
Regulator family: RF01056
